GANAB: pathway-derived functional interactions
Reactome functional interaction network. Organism: Homo sapiens.

- GANAB acts on [catalysis] CALR, CANX, MLEC, PDIA3.
- GANAB is functionally linked, without direction, to [same complex, same reaction] PRKCSH.
- GANAB is functionally linked, without direction, to [same reaction] MOGS.